dipalmitoylphosphatidic acid
Canis lupus familiaris, Comparative Toxicogenomics Database, MeSH C031599

Dipalmitoylphosphatidic acid results in increased activity of protein:
- PLCG1 (PMID 2001791)

Interactions in context:
- dipalmitoylphosphatidic acid inhibits the reaction [1,2-Dipalmitoylphosphatidylcholine results in decreased activity of PLCG1 protein] (PMID 2001791)
